A glycan

## Properties
- Mass: 3683.4
- Composition: (Gal)4 (GlcNAc)6 (LFuc)1 (Man)3 (Neu5Ac)4

This glycan is (Gal)4 (GlcNAc)6 (LFuc)1 (Man)3 (Neu5Ac)4.
KEGG glycan G11862

## Cross-references
- CCSD
- GlyTouCan: G07703ST
- JCGGDB: JCGG-STR015722
